# Cra DNA-binding transcriptional dual regulator (Catabolite repressor/activator, cra, UniProt P0ACP1)

Organism: Escherichia coli K-12

## Function
Global transcriptional regulator, which plays an important role in the regulation of carbon metabolism. Activates transcription of genes encoding biosynthetic and oxidative enzymes (involved in Krebs cycle, glyoxylate shunt and gluconeogenesis, such as ppsA and fbp). Represses genes involved in sugar catabolism, such as fruB, pfkA, pykF and adhE. Binds asymmetrically to the two half-sites of its operator.

## Reactions it takes part in
Cra DNA-binding transcriptional dual regulator => Cra DNA-binding transcriptional dual regulator
beta-D-Fructofuranose 1-phosphate + Cra DNA-binding transcriptional dual regulator => Cra-fructose-1-phosphate

## Regulation
Cra DNA-binding transcriptional dual regulator inhibits (-) Class II promoter
Cra DNA-binding transcriptional dual regulator inhibits (-) Promoter